RAD51C: pathway-derived functional interactions
Reactome functional interaction network. Organism: Homo sapiens.

RAD51C acts on [activation, same complex, shared input] ATM, BRCA1, BRCA2, RAD51.
RAD51C acts on [activation] CDK4, DMC1, H2AX, H3-4, H4C1, RPA1, RPA2, RPA3.
RAD51C is acted on by [catalysis, same complex, shared input] BLM, RMI1, RMI2, TOP3A.
RAD51C is acted on by [catalysis] EME1, GEN1, MUS81, RTEL1, SLX1A, SLX4, SPIDR.
RAD51C is acted on by [expression control] E2F1, MYC.
RAD51C is functionally linked, without direction, to [same complex, same reaction, shared input] FIGNL1, FIRRM.
RAD51C is functionally linked, without direction, to [same complex, shared input] BARD1, BRIP1, DNA2, EXO1, KAT5, MRE11, NBN, PALB2, RAD50, RAD51AP1, RAD51B, RAD51D, RBBP8, SEM1, WRN, XRCC2, XRCC3.
RAD51C is functionally linked, without direction, to [same reaction] TEX15.